# BTN2A1
Organism: Homo sapiens

Complexes listed under this subunit:
BTN3A3, BTN3A1, BTN2A1 x2 [PDB; PDB:8zyr, PDB:9ii6]
BTN2A1 x2 [PDB; PDB:8dfy, PDB:9jq6, PDB:8vc7, PDB:8dfw]
BTN3A1, TRGC1 x2, BTN3A2, BTN2A1 x2 [PDB; PDB:9j5m, PDB:9j5j]
BTN3A1, BTN3A2, BTN2A1 x2 [PDB; PDB:9jqp, PDB:9iik, PDB:9jqq, PDB:9jqr]
BTN3A1 x2, BTN2A1 x2 [PDB; PDB:8jye, PDB:8dfx, PDB:8za9, PDB:8zab, PDB:8jyc, PDB:8zaa]